Dusp22: innate immunity interactions
Curated in InnateDB. Organism: Mus musculus.

- Map2k7 physically interacts with Dusp22 (physical interaction). anti tag coimmunoprecipitation, kidney cell line, PMID 12138158